ZKSCAN5: innate immunity interactions
Curated in InnateDB. Organism: Homo sapiens.

ZSCAN20 interacts with ZKSCAN5 (physical association). anti tag coimmunoprecipitation, epithelial cell, embryonic kidney cell line, PMID 26186194